microRNA: rno-miR-27b-3p
Species: Rattus norvegicus
Database: miRTarBase
Content: experimentally tested microRNA to target interactions; genes are those of the organism named

Repressed targets with strong evidence (2):
- Rxra (retinoid X receptor alpha): Luciferase reporter assay, qRT-PCR, Western blot (site GCUGCAGCUCGUCUGACUGUGAA); PMID 19185571
- Sp1 (Sp1 transcription factor): Luciferase reporter assay, Western blot (site AUGAAUUGUAUCAACUGUGAC); PMID 24999035
